C8B (complement component 8, beta polypeptide)
Signalling relations curated in SPIKE. Organism: Homo sapiens.

- Member of: Complement component 8 (complex); C8 complement subunits (family)